Heme O biosynthesis in Thiobacillus denitrificans (strain ATCC 25259 / T1)

Class: Porphyrin-containing compound metabolism

Sub-pathway: heme O from protoheme
Step 1 of 1: Protoheme IX farnesyltransferase, gene ctaB (Tbd_0335), UniProt Q3SLW5, EC 2.5.1.141
  heme b + (2E,6E)-farnesyl diphosphate + H2O = Fe(II)-heme o + diphosphate [RHEA:28070]
  Location: Cell inner membrane; Multi-pass membrane protein
  Evidence for the pathway: by sequence model
